A KEGG ortholog group

## Functional classification
KEGG Orthology (KO) > Brite Hierarchies > Protein families: genetic information processing > Transcription factors
Transcription factors > Prokaryotic type > Helix-turn-helix > AraC family

This ortholog is AraC family transcriptional regulator, melibiose operon regulatory protein.
KEGG ortholog K23237
Symbol: melR

## Genes in model organisms
Escherichia coli K-12 MG1655: melR

## Cross-references
COG: COG2207

## References
Webster C et al. The Escherichia coli melR gene encodes a DNA-binding protein with affinity for specific sequences located in the melibiose-operon regulatory region. Gene 83:207-13 (1989) PMID:2684786
